DLL1 (delta like canonical Notch ligand 1)
Homo sapiens, CollecTRI2

Regulator class: candidate transcription cofactor
Content: signed links from curated resources and from text mining of abstracts (ExTRI2); counts in brackets are statements of an increase or a decrease

Activated targets (55):
- ACTA1 (actin alpha 1, skeletal muscle): ExTRI2; PMID 37082613
- AKT1 (AKT serine/threonine kinase 1): ExTRI2; PMID 30048987
- ALPP (alkaline phosphatase, placental): ExTRI2; PMID 26826998
- ANPEP (alanyl aminopeptidase, membrane): ExTRI2; PMID 15254769
- ATOH1 (atonal bHLH transcription factor 1): ExTRI2; PMID 26568294
- CCN2 (cellular communication network factor 2): ExTRI2 (2 up, 0 down); PMID 21473864, 24792956
- CD274 (CD274 molecule): ExTRI2; PMID 30042932
- CD34 (CD34 molecule): ExTRI2; PMID 15254769
- CD46 (CD46 molecule): ExTRI2; PMID 23482486
- CDH2 (cadherin 2): ExTRI2 (2 up, 0 down); PMID 24714813
- CDX2 (caudal type homeobox 2): ExTRI2 (2 up, 0 down); PMID 26568294
- CIITA (class II major histocompatibility complex transactivator): ExTRI2; PMID 21321116
- CSF2 (colony stimulating factor 2): ExTRI2; PMID 24943093
- CSF2RB (colony stimulating factor 2 receptor subunit beta): ExTRI2; PMID 27188577
- CYP1A1 (cytochrome P450 family 1 subfamily A member 1): ExTRI2 (2 up, 0 down); PMID 23111325
- DLL3 (delta like canonical Notch ligand 3): ExTRI2; PMID 35429490
- DLL4 (delta like canonical Notch ligand 4): ExTRI2 (2 up, 0 down); PMID 31278348
- DTX1 (deltex E3 ubiquitin ligase 1): ExTRI2; PMID 37915129
- EFNB2 (ephrin B2): ExTRI2; PMID 17234965
- GATA2 (GATA binding protein 2): ExTRI2; PMID 16621992
- HES1 (hes family bHLH transcription factor 1): ExTRI2 (12 up, 2 down); PMID 26616664, 23769341, 26947267, 10704388, 37082613, 15728456, 26826998, 22096075 and 3 more
- HES5 (hes family bHLH transcription factor 5): ExTRI2 (4 up, 0 down); PMID 20231851, 10330372, 17605079, 18048645
- HEY1 (hes related family bHLH transcription factor with YRPW motif 1): ExTRI2 (5 up, 1 down); PMID 23769341, 30538222, 29575203, 28676438, 26826998
- HEY2 (hes related family bHLH transcription factor with YRPW motif 2): ExTRI2 (2 up, 0 down); PMID 28676438, 29575203
- HEYL (hes related family bHLH transcription factor with YRPW motif like): ExTRI2 (3 up, 0 down); PMID 28676438, 29575203, 11044625
- IFNG (interferon gamma): ExTRI2 (2 up, 0 down); PMID 25041739, 22072963
- IL13 (interleukin 13): ExTRI2; PMID 19130928
- IL1B (interleukin 1 beta): ExTRI2; PMID 19639214
- IL6 (interleukin 6): ExTRI2 (5 up, 0 down); PMID 24943093, 19130928
- JAG1 (jagged canonical Notch ligand 1): ExTRI2 (2 up, 0 down); PMID 10607588, 10330372
- KDR (kinase insert domain receptor): ExTRI2; PMID 17950285
- LFNG (LFNG O-fucosylpeptide 3-beta-N-acetylglucosaminyltransferase): ExTRI2; PMID 10330372
- MAML1 (mastermind like transcriptional coactivator 1): ExTRI2; PMID 37915129
- MESP1 (mesoderm posterior bHLH transcription factor 1): ExTRI2; PMID 10330372
- MESP2 (mesoderm posterior bHLH transcription factor 2): ExTRI2; PMID 10330372, 18045842
- MMP3 (matrix metallopeptidase 3): ExTRI2 (4 up, 0 down); PMID 24943093
- MMP9 (matrix metallopeptidase 9): ExTRI2; PMID 23327670
- MUC2 (mucin 2, oligomeric mucus/gel-forming): ExTRI2; PMID 26568294
- MYOD1 (myogenic differentiation 1): ExTRI2; PMID 21643850
- NFATC2 (nuclear factor of activated T cells 2): ExTRI2; PMID 23166323
- NFE2L2 (NFE2 like bZIP transcription factor 2): ExTRI2; PMID 26418810
- NODAL (nodal growth differentiation factor): ExTRI2, GOA (2 up, 0 down); PMID 12730124, 20503372
- NOTCH1 (notch receptor 1): ExTRI2 (6 up, 1 down); PMID 10607588, 32703409, 9882480, 37329502, 35750470, 22249198, 30289388
- NOTCH2 (notch receptor 2): ExTRI2 (3 up, 0 down); PMID 37082613, 9882480, 19217325
- NOTCH3 (notch receptor 3): ExTRI2 (2 up, 0 down); PMID 37082613, 24797362
- NRP1 (neuropilin 1): ExTRI2; PMID 19144989
- PLAU (plasminogen activator, urokinase): ExTRI2; PMID 23327670
- PROM1 (prominin 1): ExTRI2; PMID 28380416
- PTF1A (pancreas associated transcription factor 1a): ExTRI2; PMID 22096075
- TIMP1 (TIMP metallopeptidase inhibitor 1): ExTRI2; PMID 16543289
- TNF (tumor necrosis factor): ExTRI2; PMID 19130928
- TNFSF4 (TNF superfamily member 4): ExTRI2; PMID 19130928
- WNT10A (Wnt family member 10A): ExTRI2; PMID 29773667
- WNT16 (Wnt family member 16): ExTRI2; PMID 29773667
- WNT3 (Wnt family member 3): ExTRI2; PMID 29773667

Repressed targets (13):
- MIB1 (MIB E3 ubiquitin protein ligase 1): ExTRI2; PMID 30590051
- KIT (KIT proto-oncogene, receptor tyrosine kinase): ExTRI2; PMID 15254769
- VGLL3 (vestigial like family member 3): ExTRI2; PMID 19118645
- CLDN11 (claudin 11): ExTRI2; PMID 31468707
- IL4 (interleukin 4): ExTRI2 (1 up, 1 down); PMID 19130928, 30940183
- ITGAM (integrin subunit alpha M): ExTRI2 (1 up, 1 down); PMID 15254769
- GGH (gamma-glutamyl hydrolase): ExTRI2 (0 up, 3 down); PMID 17485162
- CLDN5 (claudin 5): ExTRI2; PMID 31468707
- FOXP3 (forkhead box P3): ExTRI2; PMID 27564686, 25367118
- DOK1 (docking protein 1): ExTRI2; PMID 29181775
- NEUROG3 (neurogenin 3): ExTRI2 (0 up, 2 down); PMID 19501159, 22096075
- CD14 (CD14 molecule): ExTRI2; PMID 15254769
- SPIB (Spi-B transcription factor): ExTRI2; PMID 16317090

Targets with no sign in the literature, given a positive sign by the database's default rules (7):
- GATA3 (GATA binding protein 3): ExTRI2; PMID 16317090
- HES7 (hes family bHLH transcription factor 7): ExTRI2; PMID 31899345
- MAGI1 (membrane associated guanylate kinase, WW and PDZ domain containing 1): ExTRI2; PMID 15908431
- MAGI2 (membrane associated guanylate kinase, WW and PDZ domain containing 2): ExTRI2; PMID 14529612
- PRL (prolactin): ExTRI2; PMID 17485162
- RIPPLY2 (ripply transcriptional repressor 2): ExTRI2; PMID 18045842
- SLC1A2 (solute carrier family 1 member 2): ExTRI2; PMID 32650029
